Left side:
- L-threonyl-tRNA(Ile): GENERIC:18348; reactive part 3'-(L-threonyl)adenylyl group (CHEBI:78534)
- H2O [water]: CHEBI:15377; formula H2O, charge 0; SMILES O
Right side:
- tRNA(Ile): GENERIC:9666; reactive part AMP 3'-end residue (CHEBI:78442)
- L-threonine [L-threonine zwitterion]: CHEBI:57926; formula C4H9NO3, charge 0; SMILES C[C@@H](O)[C@H]([NH3+])C(=O)[O-]
Reaction SMILES (left to right): *P(=O)([O-])OC[C@H]1O[C@@H](N2C=NC3=C2N=CN=C3N)[C@H](O)[C@@H]1OC(=O)[C@@H](N)[C@@H](C)O.[H]O[H]>>*P(=O)([O-])OC[C@H]1O[C@@H](N2C=NC3=C(N)N=CN=C32)[C@H](O)[C@@H]1O.C[C@@H](O)[C@H]([NH3+])C(=O)[O-]
Status: approved, chemically balanced.

Enzymes curated in Swiss-Prot (2 proteins, 2 organisms):
- Escherichia coli (strain K12): proXp-y, Multifunctional Ser/Thr-tRNA deacylase ProXp-y (P64483; physiological direction left-to-right; experimental; PMID:25918376)
- Escherichia coli O157:H7: proXp-y, Multifunctional Ser/Thr-tRNA deacylase ProXp-y (P64484; physiological direction left-to-right; by similarity)

Literature: PMID:25918376

These participants make up RHEA:74227: L-threonyl-tRNA(Ile) + H2O = tRNA(Ile) + L-threonine
